Berahyaluronidase alfa (USAN/INN)
KEGG drug D12911
Also called: Berahyaluronidase alfa (genetical recombination) (JAN)

[Properties]
* Formula: C2237H3403N573O647S17
* Exact mass: 49189.6250
* Mol weight: 49220.54
* Type: Peptide
* Sequence: FRAPPVIPNV PFLWAWNAPS EFCLGKFDEP LDMSLFSFIG SPRINATGQG VTIFYVDRLG YYPYIDSITG VTVNGGIPQK ISLQDHLDKA KKDITFYMPV DNLGMAVIDW EEWRPTWARN WKPKDVYKNR SIELVQQQNV QLSLTEATEK AKQEFEKAGK DFLVETIKLG KLLRPNHLWG YYLFPDCYNH HYKKPGYNGS CFNVEIKRND DLSWLWNEST ALYPSIYLNT QQSPVAATLY VRNRVREAIR VSKIPDAKSP LPVFAYTRIV FTDQVLKFLS QDELVYTFGE TVALGASGIV IWGSWENTRT KESCQAIKEY MDTTLNPYII NVTLAAKMCS QVLCQEQGVC IRKNWNSSDY LHLNPDNFAI QLEKGGKFTV RGKPTLEDLE QFSEKFYCSC YSTLSCKEKA DVKDTDAVDV CIADGVCIDA F (Disulfide bridge: 23-314, 187-201, 339-350, 344-398, 400-406, 421-427)

[Efficacy]
* Enzyme replacement (hyaluronidase)

[Comment]
* Hyaluronidase (SPAM1, HYAL1, HYAL5) [EC:3.2.1.35] analog
* Treatment of diseases that can be targeted by protein-based therapies

[Cross-references]
* CAS: 2636716-20-4
* PubChem: 497621324
